Data on one enzyme class from the literature (BRENDA) (part 5 of 16)
Reaction: ATP-independent breakage of single-stranded DNA, followed by passage and rejoining
Inhibitors (-) in Homo sapiens: 1-deoxy-1-(5,11-dioxo-5,11-dihydro-6H-indeno[1,2-c]isoquinolin-6-yl)-D-allitol [Peterson 2011]; 1-deoxy-1-(5,11-dioxo-5,11-dihydro-6H-indeno[1,2-c]isoquinolin-6-yl)-D-arabinitol [Peterson 2011]; 1-deoxy-1-(5,11-dioxo-5,11-dihydro-6H-indeno[1,2-c]isoquinolin-6-yl)-D-galactitol [Peterson 2011]; 1-deoxy-1-(5,11-dioxo-5,11-dihydro-6H-indeno[1,2-c]isoquinolin-6-yl)-D-glucitol [Peterson 2011]; 1-deoxy-1-(5,11-dioxo-5,11-dihydro-6H-indeno[1,2-c]isoquinolin-6-yl)-D-mannitol [Peterson 2011]; 1-deoxy-1-(5,11-dioxo-5,11-dihydro-6H-indeno[1,2-c]isoquinolin-6-yl)-D-ribitol [Peterson 2011]; 2,3-dimethoxy-6-methyl-5H-[1,3]dioxolo[5,6]indeno[1,2-c]isoquinoline-5,12(6H)-dione [Peterson 2011]; 5-deoxy-5-(5,11-dioxo-5,11-dihydro-6H-indeno[1,2-c]isoquinolin-6-yl)-D-arabinitol [Peterson 2011]; 6-(1-hydroxypropan-2-yl)-5H-indeno[1,2-c]isoquinoline-5,11(6H)-dione [Peterson 2011]; 6-(2,3-dihydroxypropyl)-5H-indeno[1,2-c]isoquinoline-5,11(6H)-dione [Peterson 2011]; 6-(2-hydroxypropyl)-5H-indeno[1,2-c]isoquinoline-5,11(6H)-dione [Peterson 2011]; 6-(3-amino-2-hydroxypropyl)-5H-indeno[1,2-c]isoquinoline-5,11(6H)-dione [Peterson 2011]; 6-(3-hydroxy-2-oxopropyl)-5H-indeno[1,2-c]isoquinoline-5,11(6H)-dione [Peterson 2011]; 6-[(2R)-1-hydroxypropan-2-yl]-5H-indeno[1,2-c]isoquinoline-5,11(6H)-dione [Peterson 2011]; 6-[(2R)-2,3-dihydroxypropyl]-5H-indeno[1,2-c]isoquinoline-5,11(6H)-dione [Peterson 2011]; 6-[(2R)-2-hydroxypropyl]-5H-indeno[1,2-c]isoquinoline-5,11(6H)-dione [Peterson 2011]; 6-[(2S)-1-hydroxypropan-2-yl]-5H-indeno[1,2-c]isoquinoline-5,11(6H)-dione [Peterson 2011]; 6-[(2S)-2,3-dihydroxypropyl]-2,3-dimethoxy-5H-indeno[1,2-c]isoquinoline-5,11(6H)-dione [Peterson 2011]; 6-[(2S)-2,3-dihydroxypropyl]-5H-indeno[1,2-c]isoquinoline-5,11(6H)-dione [Peterson 2011]; 6-[(2S)-2-hydroxypropyl]-5H-indeno[1,2-c]isoquinoline-5,11(6H)-dione [Peterson 2011]; 6-[3-(1H-imidazol-1-yl)propyl]-2,3-dimethoxy-5H-[1,3]dioxolo[5,6]indeno[1,2-c]isoquinoline-5,12(6H)-dione [Peterson 2011]; 6-[3-[(2-hydroxyethyl)amino]propyl]-2,3-dimethoxy-5H-[1,3]dioxolo[5,6]indeno[1,2-c]isoquinoline-5,12(6H)-dione [Peterson 2011, Conda-Sheridan 2013]; Top1 can be inhibited by heterocyclic compounds such as indolocarbazoles and indenoisoquinolines. Carbohydrate and hydroxyl-containing side chains are essential for the biological activity of indolocarbazoles. Preparation and inhibitory potency of indenoisoquinolines substituted with short-chain alcohols, diols, and carbohydrates, cytotoxicity, Top1 poisoning activity of diol-substituted indenoisoquinolines is dependent upon stereochemistry, molecular modeling, docking studies, and structure-function relationships, overview. IC50 values for cytotoxic effects in human cancer cell lines, overview [Peterson 2011]
Inhibitors (-) in Homo sapiens: bis(2,2-dichloro-6-[[2-(hydroxy-kO)benzylidene]amino-kN]-4H-1,3,2-benzodioxastannin-4-onato)copper(2+) [Arjmand 2010]; bis(2-hydroxy-5-[[2-(hydroxy-kO)benzylidene]amino-kN]benzoato)copper(2+) [Arjmand 2010]; binding constant values of heterobimetallic complexes including Sn2+ and Cu2+ or Zn2+, and ligand 5-{[(1E)-(2-hydroxyphenyl)methylene]amino}-2-hydroxybenzoic acid with the DNA, NMR and mass spectrometric structure analysis, inhibitory potencies, overview [Arjmand 2010]; zinc bis(2-[(E)-[(2,2-dichloro-4-oxo-4H-1,3,2-benzodioxastannin-6-yl)imino]methyl]phenolate) [Arjmand 2010]; zinc bis(2-[(E)-[(3-carboxy-4-hydroxyphenyl)imino]methyl]phenolate) [Arjmand 2010]; SR proteins (inhibition of DNA nicking activity by SR proteins. Inhibition of the DNA nicking activity of Topo I by SRSF1 depends on RNA recognition motifs joined by a spacer, Topo I enzyme inhibition by spacer mutants, overview) [Ishikawa 2012]; 1-ethylKuQuinone (synthesis of the pentacyclic-diquinoid synthetic compound, overview. It efficiently inhibits the cleavage step of the enzyme reaction fitting well into the catalytic site. When incubated with the binary topoisomerase-DNA cleaved complex, the compound helps the enzyme to remove itself from the cleaved DNA and close the DNA gap, increasing the religation rate. Et-KuQ inhibits the relaxation activity of Top1. The compound also induces the religation of the stalled enzyme-camptothecin-DNA ternary complex. Docking and molecular modeling, overview) [Arno 2013]; camptothecin (the natural compound reversibly binds the covalent Top1-DNA complex slowing down the religation of the cleaved DNA strand, thus inducing cell death) [Arno 2013]; irinotecan (water-soluble camptothecin derivative) [Arno 2013]; topotecan (water-soluble camptothecin derivative, topotecan mimics a DNA base-pair and binds at the site of DNA cleavage by intercalating between the upstream (?1) and downstream (+1) base-pairs interacting also with the enzyme, acting as an interfacial uncompetitive inhibitor) [Arno 2013]; 7-(2-furoyl)-10-methoxyhomocamptothecin [Liu 2011a]; 7-(2-naphthoyl)-10-methoxyhomocamptothecin [Liu 2011a]; 7-(2-thenoyl)-10-methoxyhomocamptothecin [Liu 2011a]; 7-(3,5-dimethylbenzoyl)-10-methoxyhomocamptothecin [Liu 2011a]; 7-(4-chlorbenzoyl)-10-methoxyhomocamptothecin [Liu 2011a]; 7-(4-fluorobenzoyl)-10-methoxyhomocamptothecin [Liu 2011a]; 7-(4-methoxylbenzoyl)-10-methoxyhomocamptothecin [Liu 2011a]; 7-(4-toluyl)-10-methoxyhomocamptothecin [Liu 2011a]
Inhibitors (-) in Homo sapiens: 7-(4-triflouromethylbenzoyl)-10-methoxyhomocamptothecin [Liu 2011a]; 7-benzoyl-10-methoxyhomocamptothecin [Liu 2011a]; 7-butyryl-10-methoxyhomocamptothecin [Liu 2011a]; 7-cyclohexyl-10-methoxyhomocamptothecin [Liu 2011a]; 7-cyclohexylcabonyl-10-methoxyhomocamptothecin [Liu 2011a]; 7-cyclopentyl-10-methoxyhomocamptothecin [Liu 2011a]; 7-cyclopentylcabonyl-10-methoxyhomocamptothecin [Liu 2011a]; 7-cyclopropylcabonyl-10-methoxyhomocamptothecin [Liu 2011a]; 7-heptanoyl-10-methoxyhomocamptothecin [Liu 2011a]; 7-isobutyryl-10-methoxyhomocamptothecin [Liu 2011a]; 7-pentanoyl-10-methoxyhomocamptothecin [Liu 2011a]; 7-propionyl-10-methoxyhomocamptothecin [Liu 2011a]; 7-acyl homocamptothecins as topoisomerase I inhibitors, inhibition of induced DNA cleavage and in vitro cytotoxicity against three cancer cell lines A-549, MDA-MB-435 and HCT-116, overview [Liu 2011a]; (6-methyl-5,11-dioxo-6,11-dihydro-5H-indeno[1,2-c]-isoquinolin-3-yl)carbamic acid [Conda-Sheridan 2013]; 2-((6-(3-((tert-butoxycarbonyl)amino)propyl)-5,11-dioxo-6,11-dihydro-5H-indeno[1,2-c]isoquinolin-3-yl)amino)acetic acid [Conda-Sheridan 2013]; 2-((6-(3-aminopropyl)-5,11-dioxo-6,11-dihydro-5H-indeno-[1,2-c]isoquinolin-3-yl)amino)acetic acid hydrochloride [Conda-Sheridan 2013]; 2-[(6-(3-aminopropyl)-5,11-dioxo-6,11-dihydro-5H-indeno[1,2-c]isoquinolin-3-yl)amino]-2-oxoacetic acid [Conda-Sheridan 2013]; 2-[(6-methyl-5,11-dioxo-6,11-dihydro-5H-indeno[1,2-c]-isoquinolin-3-yl)amino]acetic acid [Conda-Sheridan 2013]; 3-amino-6-(3-aminopropyl)-5,6-dihydro-9-methoxy-5,11-dioxo-11H-indeno[1,2-c]isoquinoline dihydrochloride [Conda-Sheridan 2013]; 3-amino-6-(3-aminopropyl)-5H-indeno[1,2-c]isoquinoline-5,11(6H)-dione [Conda-Sheridan 2013]; 3-amino-6-(3-azidopropyl)-5,6-dihydro-9-methoxy-5,11-dioxo-11H-indeno[1,2-c]isoquinoline [Conda-Sheridan 2013]; 3-cyano-5,11-dihydro-6-[3-(1H-imidazolyl)propyl]-5,11-dioxo-6,11-dihydro-5H-indeno[1,2-c]isoquinoline [Conda-Sheridan 2013]; 3-cyano-5,11-dihydro-6-[3-(dimethylamino)propyl]-5,11-dioxoindeno[1,2-c]isquinoline [Conda-Sheridan 2013]; 3-cyano-6,11-dihydro-5,11-dioxo-6-(3-morpholinylpropyl)-5H-indeno[1,2-c]isoquinoline [Conda-Sheridan 2013]; 3-cyano-6,11-dihydro-5,11-dioxo-6-[3-(dimethylamino)propyl]-5H-indeno[1,2-c]isoquinoline [Conda-Sheridan 2013]; 3-iodo-9-methoxy-6-[3-(dimethylamino)propyl]-5H-indeno-[1,2-c]isoquinoline-5,11(6H)-dione [Conda-Sheridan 2013]; 3-[(6-(3-aminopropyl)-5,11-dioxo-6,11-dihydro-5H-indeno-[1,2-c]isoquinolin-3-yl)amino]-3-oxopropanoic acid hydrochloride [Conda-Sheridan 2013]
Inhibitors (-) in Homo sapiens: 3-[(6-methyl-5,11-dioxo-6,11-dihydro-5H-indeno[1,2-c]-isoquinolin-3-yl)amino]-3-oxopropanoic acid [Conda-Sheridan 2013]; 4-[(6-(3-((tert-butoxycarbonyl)amino)propyl)-5,11-dioxo-6,11-dihydro-5H-indeno[1,2-c]isoquinolin-3-yl)amino]-4-oxobutanoic acid [Conda-Sheridan 2013]; 4-[(6-(3-aminopropyl)-5,11-dioxo-6,11-dihydro-5H-indeno-[1,2-c]isoquinolin-3-yl)amino]-4-oxobutanoic acid hydrochloride [Conda-Sheridan 2013]; 5-[(6-(3-((tert-butoxycarbonyl)amino)propyl)-5,11-dioxo-6,11-dihydro-5H-indeno[1,2-c]isoquinolin-3-yl)amino]-5-oxopentanoic acid [Conda-Sheridan 2013]; 5-[(6-(3-aminopropyl)-5,11-dioxo-6,11-dihydro-5H-indeno-[1,2-c]isoquinolin-3-yl)amino]-5-oxopentanoic acid hydrochloride [Conda-Sheridan 2013]; 6-(3-(1H-imidazol-1-yl)propyl)-8-methoxy-3-nitro-5Hindeno[1,2-c]isoquinoline-5,11(6H)-dione [Conda-Sheridan 2013]; 6-(3-aminopropyl)-3-(methylamino)-5H-indeno[1,2-c]isoquinoline-5,11(6H)-dione [Conda-Sheridan 2013]; 6-(3-aminopropyl)-3-nitro-5H-indeno[1,2-c]isoquinoline-5,11(6H)-dione [Conda-Sheridan 2013]; 6-(3-aminopropyl)-5,6-dihydro-8-methoxy-3-nitro-5,11-dioxo-11H-indeno[1,2-c]isoquinoline hydrochloride [Conda-Sheridan 2013]; 6-(3-aminopropyl)-5,6-dihydro-9-methoxy-3-iodo-5,11-dioxo-11H-indeno[1,2-c]isoquinoline [Conda-Sheridan 2013]; 6-(3-aminopropyl)-7-methoxy-3-nitro-5H-indeno[1,2-c]isoquinoline-5,11(6H)-dione [Conda-Sheridan 2013]; 6-(3-aminopropyl)-9-methoxy-3-nitro-5H-indeno[1,2-c]isoquinoline-5,11(6H)-dione [Conda-Sheridan 2013]; 6-(3-azidopropyl)-5,6-dihydro-8-methoxy-3-nitro-5,11-dioxo-11H-indeno[1,2-c]isoquinoline [Conda-Sheridan 2013]; 6-(3-bromopropyl)-5,6-dihydro-8-methoxy-3-nitro-5,11-dioxo-11H-indeno[1,2-c]isoquinoline [Conda-Sheridan 2013]; 6-(3-hydroxypropyl)-3-nitro-5H-indeno[1,2-c]isoquinoline-5,11(6H)-dione [Conda-Sheridan 2013]; 6-[(6-(3-((tert-butoxycarbonyl)amino)propyl)-5,11-dioxo-6,11-dihydro-5H-indeno[1,2-c]isoquinolin-3-yl)amino]-6-oxohexanoic acid [Conda-Sheridan 2013]; 6-[(6-(3-aminopropyl)-5,11-dioxo-6,11-dihydro-5H-indeno-[1,2-c]isoquinolin-3-yl)amino]-6-oxohexanoic acid hydrochloride [Conda-Sheridan 2013]; 8-methoxy-6-(3-morpholinopropyl)-3-nitro-5H-indeno[1,2-c]isoquinoline-5,11(6H)-dione [Conda-Sheridan 2013]; ethyl 2-[(6-(3-aminopropyl)-5,11-dioxo-6,11-dihydro-5Hindeno[1,2-c]isoquinolin-3-yl)amino]acetate hydrochloride [Conda-Sheridan 2013]; ethyl 2-[(6-methyl-5,11-dioxo-6,11-dihydro-5H-indeno[1,2-c]isoquinolin-3-yl)amino]acetate [Conda-Sheridan 2013]; methyl 2-[(6-(3-aminopropyl)-5,11-dioxo-6,11-dihydro-5Hindeno[1,2-c]isoquinolin-3-yl)amino]-2-oxoacetate [Conda-Sheridan 2013]
Inhibitors (-) in Homo sapiens: methyl 2-[(6-methyl-5,11-dioxo-6,11-dihydro-5H-indeno-[1,2-c]isoquinolin-3-yl)amino]-2-oxoacetate [Conda-Sheridan 2013]; methyl 3-[(6-(3-((tert-butoxycarbonyl)amino)propyl)-5,11-dioxo-6,11-dihydro-5H-indeno[1,2-c]isoquinolin-3-yl)amino]-3-oxopropanoate [Conda-Sheridan 2013]; methyl 3-[(6-(3-aminopropyl)-5,11-dioxo-6,11-dihydro-5Hindeno[1,2-c]isoquinolin-3-yl)amino]-3-oxopropanoate [Conda-Sheridan 2013]; methyl 3-[(6-methyl-5,11-dioxo-6,11-dihydro-5H-indeno-[1,2-c]isoquinolin-3-yl)amino]-3-oxopropanoate [Conda-Sheridan 2013]; methyl 4-[(6-(3-((tert-butoxycarbonyl)amino)propyl)-5,11-dioxo-6,11-dihydro-5H-indeno[1,2-c]isoquinolin-3-yl)amino]-4-oxobutanoate [Conda-Sheridan 2013]; methyl 4-[(6-(3-aminopropyl)-5,11-dioxo-6,11-dihydro-5Hindeno[1,2-c]isoquinolin-3-yl)amino]-4-oxobutanoate [Conda-Sheridan 2013]; methyl 4-[(6-methyl-5,11-dioxo-6,11-dihydro-5H-indeno-[1,2-c]isoquinolin-3-yl)amino]-4-oxobutanoate [Conda-Sheridan 2013]; methyl 5-[(6-(3-((tert-butoxycarbonyl)amino)propyl)-5,11-dioxo-6,11-dihydro-5H-indeno[1,2-c]isoquinolin-3-yl)amino]-5-oxopentanoate [Conda-Sheridan 2013]; methyl 5-[(6-(3-aminopropyl)-5,11-dioxo-6,11-dihydro-5Hindeno[1,2-c]isoquinolin-3-yl)amino]-5-oxopentanoate [Conda-Sheridan 2013]; methyl 5-[(6-methyl-5,11-dioxo-6,11-dihydro-5H-indeno-[1,2-c]isoquinolin-3-yl)amino]-5-oxopentanoate [Conda-Sheridan 2013]; methyl 6-[(6-(3-aminopropyl)-5,11-dioxo-6,11-dihydro-5Hindeno[1,2-c]isoquinolin-3-yl)amino]-6-oxohexanoate [Conda-Sheridan 2013]; methyl 6-[(6-methyl-5,11-dioxo-6,11-dihydro-5H-indeno-[1,2-c]isoquinolin-3-yl)amino]-6-oxohexanoate [Conda-Sheridan 2013]; design, synthesis, and evaluation of indenoisoquinolines that are dual inhibitors of both tyrosyl-DNA phosphodiesterase I and Top1, structure-activity relationships, ctotoxic activities, and molecular modeling, overview [Conda-Sheridan 2013]; N-[6-(3-aminopropyl)-5,11-dioxo-6,11-dihydro-5H-indeno[1,2-c]isoquinolin-3-yl]acetamide [Conda-Sheridan 2013]; N-[6-(3-azidopropyl)-5,11-dioxo-6,11-dihydro-5H-indeno[1,2-c]isoquinolin-3-yl]acetamide [Conda-Sheridan 2013]; N-[6-(3-hydroxypropyl)-5,11-dioxo-6,11-dihydro-5H-indeno[1,2-c]isoquinolin-3-yl]acetamide [Conda-Sheridan 2013]; NSC 88915 [Conda-Sheridan 2013]; irinotecan (i.e. CPT-11, a derivative of camptothecin and an anticancer agent in the treatment of metastatic colon cancer) [Gongora 2011]; SN38 (enzyme linker fluctuations can have an impact on SN38 binding by reducing the enzyme affinity for the drug. TOP1 mutations are involved in the development of SN38 resistance) [Gongora 2011]
Inhibitors (-) in Homo sapiens: 10-Hydroxycamptothecin (camptothecin stabilizes Top1/dsDNA covalent complexes which ultimately results in cell death. Structure-activity-relationships for camptothecin and derivatives, modeling and calculation of interaction energies between bound camptothecin, and derivatives, and Top1/dsDNA, comparisons of different models, e.g. rotated +1 nucleoside and intercalated models, overview) [Laco 2011]; camptothecin (camptothecin stabilizes Top1/dsDNA covalent complexes which ultimately results in cell death. Structure-activity-relationships for camptothecin and derivatives, modeling and calculation of interaction energies between bound camptothecin, and derivatives, and Top1/dsDNA, comparisons of different models, e.g. rotated +1 nucleoside and intercalated models, overview) [Laco 2011]; (2S,3R)-5-hydroxy-2-(4-hydroxy-3-methoxyphenyl)-3-(hydroxymethyl)-8-phenyl-2,3,8,9-tetrahydro-10H-[1,4]dioxino[2,3-f]chromen-10-one [Drwal 2011]; 1-(alpha-L-idopyranosyl)-N-(2-methylbenzoyl)-5-(methylsulfanyl)-1H-1,2,4-triazol-3-amine [Drwal 2011]; 1-[2-(dimethylamino)ethyl]-3-[(4-methylphenyl)sulfonyl]-1H-pyrrolo[2,3-b]quinoxalin-2-amine [Drwal 2011]; 3-amino-4-chloro-9,10-dioxo-9,10-dihydroanthracene-2-sulfonic acid [Drwal 2011]; 4-(2-hydroxyethyl)-6-([2-[(2-hydroxyethyl)amino]ethyl]amino)-1,2,3,4-tetrahydronaphtho[2,3-f]quinoxaline-7,12-dione [Drwal 2011]; 4-chloro-N-[5-imino-1-(quinoxalin-2-yl)-2,5-dihydro-1H-1,2,4-triazol-3-yl]-5-methyl-2-sulfanylbenzenesulfonamide [Drwal 2011]; 4-[[(6-amino-3-methylpyrido[2,3-b]pyrazin-8-yl)amino]methyl]benzenesulfonamide [Drwal 2011]; 6-[(2-chlorobenzyl)sulfanyl]-9-(beta-L-ribofuranosyl)-9H-purin-2-amine [Drwal 2011]; 8-bromo-9-cyano-7-(alpha-L-xylofuranosyl)-3,7-dihydroimidazo[1,2-c]pyrrolo[3,2-e]pyrimidin-4-ium [Drwal 2011]; methyl [[5-carbamoyl-6-(methylsulfanyl)-4-oxo-3-phenyl-4,7-dihydro-3H-pyrrolo[2,3-d]pyrimidin-2-yl]sulfanyl]acetate [Drwal 2011]; inhibitor design and evaluation, DNA cleavage inhibition and cytotoxic activities, docking study, overview [Drwal 2011]; N-[9-acetyl-6-(benzylsulfanyl)-9H-purin-2-yl]acetamide [Drwal 2011]; (6aR,11aS)-11-[(4-methylphenyl)sulfonyl]-6,6a,11,11a-tetrahydro-5H-benzo[a]carbazole (binds selectively to PfTopoI) [Cortopassi 2014]; (7aR,12aS)-5-methylidene-12-[(4-methylphenyl)sulfonyl]-7,7a,12,12a-tetrahydrobenzo[6,7]chromeno[4,3-b]indol-13(5H)-one [Cortopassi 2014]; (7aS,12aS)-10-methoxy-5-methylidene-5,7,7a,12a-tetrahydro-13H-[1]benzofuro[3,2-c]benzo[g]chromen-13-one [Cortopassi 2014]
Inhibitors (-) in Homo sapiens: (7aS,12aS)-11-methoxy-5-methylidene-13-oxo-5,7a,12a,13-tetrahydro-7H-[1]benzofuro[3,2-c]benzo[g]chromene-9-carbaldehyde [Cortopassi 2014]; (7aS,12aS)-5-methylidene-5,7,7a,12a-tetrahydro-13H-[1]benzofuro[3,2-c]benzo[g]chromen-13-one [Cortopassi 2014]; methyl (7aS,12aS)-5-methylidene-13-oxo-5,7a,12a,13-tetrahydro-7H-[1]benzofuro[3,2-c]benzo[g]chromene-9-carboxylate [Cortopassi 2014]; isolation of six synthetic isoflavonoid derivatives that dock in the binding site of inhibitors camptothecin and topotecan inside the enzyme, no inhibition by LQB223, docking and molecular dynamics simulations, overview [Cortopassi 2014]; camptothecin (response to camptothecin-based treatment is dependent on hTopI activity, and reduction in activity as well as mutations in hTopI result in camptothecin resistance) [Proszek 2013]; the detection method termed rolling circle enhanced enzyme activity detection allows measurement of hTopI cleavage-religation activity at the single molecule level, and may be used to detect posttranslational enzymatic differences influencing camptothecin response [Proszek 2013]; 4-[3-[ethyl(methyl)amino]propyl]furo[3,2-c]phenanthridine-5,10,11(4H)-trione [Tian 2018]; hydroxylcamptothecin (topoisomerase I inhibitor) [Tian 2018]; N,N-dimethyl(6-methyl-10,11-dioxo-10,11-dihydrophenanthro[1,2-b]furan-1-yl)methanaminium (2E)-3-carboxyprop-2-enoate [Tian 2018]; tanshinone-1 (less than 10% inhibition at 0.005 mM) [Tian 2018]; 1-(hydroxymethyl)-3-(2-hydroxypropan-2-yl)-2-(5-methoxy-9H-beta-carbolin-1-yl)-cyclopentanol [de Oliveira Figueiredo 2014]; 1-methyl-3-(2-hydroxypropan-2-yl)-2-(5-methoxy-9H-beta-carbolin-1-yl)-cyclopentanol [de Oliveira Figueiredo 2014]; 2-(piperidin-1-yl)ethyl5,12-dioxo-5,12-dihydroindolizino[2,3-g]quinoline-6-carboxylate [Yu 2015]; 2-(pyridin-2-yl)ethyl5,12-dioxo-5,12-dihydroindolizino[2,3-g]quinoline-6-carboxylate [Yu 2015]; 2-(pyrrolidin-1-yl)ethyl 5,12-dioxo-5,12-dihydroindolizino[2,3-g]quinoline-6-carboxylate [Yu 2015]; 2-bromoethyl 5,12-dioxo-5,12-dihydroindolizino[2,3-g]quinoline-6-carboxylate [Yu 2015]; 3-(piperidin-1-yl)propyl-5,12-dioxo-5,12-dihydroindolizino[2,3-g]quinoline-6-carboxylate [Yu 2015]; 3-(pyrrolidin-1-yl)propyl-5,12-dioxo-5,12-dihydroindolizino[2,3-g]quinoline-6-carboxylate [Yu 2015]; 3-bromopropyl 5,12-dioxo-5,12-dihydroindolizino[2,3-g]quinoline-6-carboxylate [Yu 2015]; 3-morpholinopropyl-5,12-dioxo-5,12-dihydroindolizino[2,3-g]quinoline-6-carboxylate [Yu 2015]; 5,12-dioxo-5,12-dihydroindolizino[2,3-g]quinoline-6-carboxylic acid [Yu 2015]
Inhibitors (-) in Homo sapiens: 5,12-dioxo-N-(2-(piperidin-1-yl)ethyl)-5,12-dihydroindolizino[2,3-g]quinoline-6-carboxamide [Yu 2015]; 5,12-dioxo-N-(3-(piperidin-1-yl)propyl)-5,12-dihydroindolizino[2,3-g]quinoline-6-carboxamide [Yu 2015]; 5,12-dioxo-N-(3-(pyrrolidin-1-yl)propyl)-5,12-dihydroindolizino[2,3-g]quinoline-6-carboxamide [Yu 2015]; 5,12-dioxo-N-(3-phenylpropyl)-5,12-dihydroindolizino[2,3-g]quinoline-6-carboxamide [Yu 2015]; 5,12-dioxo-N-phenethyl-5,12-dihydroindolizino[2,3-g]quinoline-6-carboxamide [Yu 2015]; 6-(4-methylpiperazine-1-carbonyl)indolizino[2,3-g]quinoline-5,12-dione [Yu 2015]; 6-(morpholine-4-carbonyl)indolizino[2,3-g]quinoline-5,12-dione [Yu 2015]; 6-(piperidine-1-carbonyl)indolizino[2,3-g]quinoline-5,12-dione [Yu 2015]; belotecan [Yu 2015]; ethyl 5,12-dioxo-5,12-dihydroindolizino[2,3-g]quinoline-6-carboxylate [Yu 2015]; N,N-diethyl-5,12-dioxo-5,12-dihydroindolizino[2,3-g]quinoline-6-carboxamide [Yu 2015]; N-(2-(1H-imidazol-1-yl)ethyl)-5,12-dioxo-5,12-dihydroindolizino[2,3-g]quinoline-6-carboxamide [Yu 2015]; N-(2-(4-methylpiperazin-1-yl)ethyl)-5,12-dioxo-5,12-dihydroindolizino[2,3-g]quinoline-6-carboxamide [Yu 2015]; N-(2-(dimethylamino)ethyl)-5,12-dioxo-5,12-dihydroindolizino[2,3-g]quinoline-6-carboxamide [Yu 2015]; N-(2-(pyrrolidin-1-yl)ethyl)-5,12-dioxo-5,12-dihydroindolizino[2,3-g]quinoline-6-carboxamide [Yu 2015]; N-(2-morpholinoethyl)-5,12-dioxo-5,12-dihydroindolizino[2,3-g]quinoline-6-carboxamide [Yu 2015]; N-(3-(4-methylpiperazin-1-yl)propyl)-5,12-dioxo-5,12-dihydroindolizino[2,3-g]quinoline-6-carboxamide [Yu 2015]; N-(3-(diethylamino)propyl)-5,12-dioxo-5,12-dihydroindolizino[2,3-g]quinoline-6-carboxamide [Yu 2015]; N-(3-(dimethylamino)propyl)-5,12-dioxo-5,12-dihydroindolizino[2,3-g]quinoline-6-carboxamide [Yu 2015]; N-(3-morpholinopropyl)-5,12-dioxo-5,12-dihydroindolizino[2,3-g]quinoline-6-carboxamide [Yu 2015]; N-ethyl-5,12-dioxo-5,12-dihydroindolizino[2,3-g]quinoline-6-carboxamide [Yu 2015]; versixanthone G [Wu 2018]; versixanthone H [Wu 2018]; versixanthone I [Wu 2018]; versixanthone J [Wu 2018]; versixanthone K [Wu 2018]; versixanthone L [Wu 2018]; versixanthone M [Wu 2018]; curcumin sulfate (i.e. diferuloylmethane sulfate) [Kumar 2014]; cyclocurcumin [Kumar 2014]; epirubicin [Jensen 2016]; NSC 725776 [Jensen 2016]; NSC 743400 [Jensen 2016]; 2'-(4-(3,6,9,12,15,18-hexaoxahenicos-20-ynyloxy)phenyl)-6-(4-methylpiperazin-1-yl)-1H,3'H-2,5'-bibenzo[d]imidazole [Ranjan 2017]; 2'-[4-([6-[(but-3-yn-1-yl)oxy]hexyl]oxy)phenyl]-6-(4-methylpiperazin-1-yl)-1H,3'H-2,5'-bibenzimidazole [Ranjan 2017]
Inhibitors (-) in Homo sapiens: 2'-[4-[(but-3-yn-1-yl)oxy]phenyl]-6-(4-methylpiperazin-1-yl)-1H,3'H-2,5'-bibenzimidazole [Ranjan 2017]; 2'-[4-[(heptadec-16-yn-1-yl)oxy]phenyl]-6-(4-methylpiperazin-1-yl)-1H,3'H-2,5'-bibenzimidazole [Ranjan 2017]; 2'-[4-[(hex-5-yn-1-yl)oxy]phenyl]-6-(4-methylpiperazin-1-yl)-1H,3'H-2,5'-bibenzimidazole [Ranjan 2017]; 2-(4-((1-(2-azidoethyl)-1H-1,2,3-triazol-4-yl)methoxy)-phenyl)-6-(4-methylpiperazin-1-yl)-1H-benzo[d]imidazole [Ranjan 2017]; 2-(4-(2-(4-(4-ethynylphenyl)-1H-1,2,3-triazol-1-yl)ethoxy)-phenyl)-6-(4-methylpiperazin-1-yl)-1H-benzo[d]imidazole [Ranjan 2017]; 2-(4-ethoxyphenyl)-6-(4-methylpiperazin-1-yl)-1H-benzo[d]-imidazole [Ranjan 2017]; 2-(4-hydroxyphenyl)-6-(4-methylpiperazin-1-yl)-1H-benzo-[d]imidazole-4-carboxylic acid [Ranjan 2017]; 2-(4-[[1-(6-azidohexyl)-1H-1,2,3-triazol-4-yl]methoxy]phenyl)-6-(4-methylpiperazin-1-yl)-1H-benzimidazole [Ranjan 2017]; 2-[4-(2-azidoethoxy)phenyl]-6-(4-methylpiperazin-1-yl)-1H-benzimidazole [Ranjan 2017]; 3-(4-(6-(4-methylpiperazin-1-yl)-1H-benzo[d]imidazol-2-yl)-phenoxy)propan-1-amine [Ranjan 2017]; 4-(1H-benzo[d]imidazol-2-yl)phenol [Ranjan 2017]; 5-(4-methylpiperazin-1-yl)-2-(4-(6-(prop-2-ynyloxy)-hexyloxy)phenyl)-1H-benzo[d]imidazole [Ranjan 2017]; 6-(4-methylpiperazin-1-yl)-2'-(4-(10-(prop-2-ynyloxy)-decyloxy)phenyl)-1H,3'H-2,5'-bibenzo[d]imidazole [Ranjan 2017]; 6-(4-methylpiperazin-1-yl)-2'-(4-(12-(prop-2-ynyloxy)-dodecyloxy)phenyl)-1H,3'H-2,5'-bibenzo[d]imidazole [Ranjan 2017]; 6-(4-methylpiperazin-1-yl)-2'-(4-(6-(prop-2-ynyloxy)-hexyloxy)phenyl)-1H,3'H-2,5'-bibenzo[d]imidazole [Ranjan 2017]; 6-(4-methylpiperazin-1-yl)-2'-(4-(8-(prop-2-ynyloxy)-octyloxy)phenyl)-1H,3'H-2,5'-bibenzo[d]imidazole [Ranjan 2017]; 6-(4-methylpiperazin-1-yl)-2-(4-(2-(4-(oct-7-ynyl)-1H-1,2,3-triazol-1-yl)ethoxy)phenyl)-1H-benzo[d]imidazole [Ranjan 2017]; 6-(4-methylpiperazin-1-yl)-2-[4-[(prop-2-yn-1-yl)oxy]phenyl]-1H-benzimidazole [Ranjan 2017]; Hoechst 33342 [Ranjan 2017]; methyl 2-(4-Hydroxyphenyl)-6-(4-methylpiperazin-1-yl)-1H-benzo[d]imidazole-4-carboxylate [Ranjan 2017]; tert-butyl 3-(4-(6-(4-methylpiperazin-1-yl)-1H-benzo[d]-imidazol-2-yl)phenoxy)propylcarbamate [Ranjan 2017]; (-)-epigallocatechin (i.e. (2R,3R)-2-(3,4,5-trihydroxyphenyl)-3,4-dihydro-2H-1-benzopyran-3,5,7-triol) [Xin 2017]; (-)-epigallocatechin 3-O-(E)-p-coumarate [Xin 2017]; (-)-epigallocatechin 3-O-(E)-p-coumaroate [Xin 2017]; (-)-epigallocatechin-3-gallate [Xin 2017]; (-)-epigallocatechin3-O-(Z)-p-coumarate [Xin 2017]; (-)-epigallocatechin3-O-(Z)-p-coumaroate [Xin 2017]
Inhibitors (-) in Homo sapiens: (-)-gallocatechin (i.e. (2R,3R)-3,5,7-trihydroxy-2-(3,4,5-trihydroxyphenyl)-2,3-dihydro-4H-1-benzopyran-4-one) [Xin 2017]; (1S,12aR,12bR)-1,4,9,12a-tetrahydroxy-1,2,11,12,12a,12b-hexahydroperylene-3,10-dione (i.e. altertoxin I) [Xin 2017]; (1S,12S,12aR,12bR)-1,4,9,12,12a-pentahydroxy-1,2,11,12,12a,12b-hexahydroperylene-3,10-dione (i.e. 6-epi-stemphytriol) [Xin 2017]; (2E)-3-[(6R,7S)-7-[(2,4-dihydroxy-6-methylbenzoyl)oxy]-6-hydroxy-7-methyl-8-oxo-6,7,8,8a-tetrahydro-1H-2-benzopyran-3-yl]prop-2-enoic acid (i.e. pinophilin F) [Xin 2017]; (2E)-3-[(7R)-7-[(2,4-dihydroxy-6-methylbenzoyl)oxy]-7-methyl-6,8-dioxo-6,7,8,8a-tetrahydro-1H-2-benzopyran-3-yl]prop-2-enoic acid (i.e. (-)-mitorubrinic acid) [Xin 2017]; (2R)-2-[(2S,3S)-3-acetamido-5-oxooxolan-2-yl]-2-hydroxy-N-[(S)-[(3S)-8-hydroxy-1-oxo-3,4-dihydro-1H-2-benzopyran-3-yl][(propan-2-yl)amino]methyl]acetamide (non-preferred name) (i.e. AI-77-C) [Xin 2017]; (3beta,5alpha,6beta,17alpha,22E)-6-methoxyergost-22-ene-3,5-diol (i.e. 3beta,5alpha-dihydroxy-6beta-methoxy-ergosta-7,22-diene) [Xin 2017]; (3beta,5alpha,6beta,17alpha,22E)-ergost-22-ene-3,5,6-triol (i.e. ergosta-7,22-diene-3beta,5alpha,6beta-triol) [Xin 2017]; (3S,8aR)-3-[[(3S)-7,7-dimethyl-3-(2-methylbut-3-en-2-yl)-2-oxo-1,2,3,7-tetrahydropyrano[2,3-g]indol-3-yl]methyl]-8a-methoxyhexahydropyrrolo[1,2-a]pyrazine-1,4-dione (i.e. notoamide Q) [Xin 2017]; (5aR,7R,9aR)-7',7',8,8-tetramethyl-1',2,3,7',8a,9-hexahydro-1H,2'H,5H,6H,8H,10H-spiro[5a,9a-(epiminomethano)cyclopenta[f]indolizine-7,3'-pyrano[2,3-g]indole]-2',5,10-trione (i.e. (-)-versicolamide B) [Xin 2017]; (5aS,13bS)-1,5a,9,13-tetrahydroxy-3,7-dimethyl-5,5a-dihydro-4H,10H,12H,14H,16H-pyrano[3''',4''',5''':4'',5'']naphtho[2'',1'':4',5']furo[2',3':7,8]naphtho[1,8-cd]pyran-4,10,16-trione (non-preferred name) (i.e. bacillosporin C) [Xin 2017]; (6bR,7aS,12aS,14aS)-6b-hydroxy-3,3-dimethyl-14a-(2-methylbut-3-en-2-yl)-3,6b,7,7a,10,11,12,12a,14a,15-decahydro-8H,13H-pyrano[2,3-g]pyrrolo[1'',2'':4',5']pyrazino[1',2':1,5]pyrrolo[2,3-b]indole-8,13-dione (i.e. notoamide D) [Xin 2017]; (7aS,12aS,13aR)-3,3,14,14-tetramethyl-3,7,11,12,13,13a,14,15-octahydro-8H,10H-7a,12a-(epiminomethano)indolizino[6,7-h]pyrano[3,2-a]carbazole-8,16-dione (i.e. 6-epi-stephacidin A) [Xin 2017]; (7aS,12aS,13aS)-3,3,14,14-tetramethyl-3,7,11,12,13,13a,14,15-octahydro-8H,10H-7a,12a-(epiminomethano)indolizino[6,7-h]pyrano[3,2-a]carbazole-8,16-dione (i.e. stephacidin A) [Xin 2017]; (7R)-3-[(1E)-3-hydroxyprop-1-en-1-yl]-7-methyl-6,8-dioxo-6,7,8,8a-tetrahydro-1H-2-benzopyran-7-yl 2,4-dihydroxy-6-methylbenzoate (i.e. (-)-mitorubrinol) [Xin 2017]
Inhibitors (-) in Homo sapiens: (7S,8S,8aS)-7-hydroxy-3-[(1E)-3-hydroxyprop-1-en-1-yl]-7-methyl-6-oxo-6,7,8,8a-tetrahydro-1H-2-benzopyran-8-yl 2,4-dihydroxy-6-methylbenzoate (i.e. pinophilin B) [Xin 2017]; (7S,8S,8aS)-8-hydroxy-3-[(1E)-3-hydroxyprop-1-en-1-yl]-7-methyl-6-oxo-6,7,8,8a-tetrahydro-1H-2-benzopyran-7-yl 2,4-dihydroxy-6-methylbenzoate (i.e. pinophilin D) [Xin 2017]; 11-hydroxy-3-[(1R)-1-hydroxy-3-methylbutyl]-4-methoxy-9-methyl-5H,7H-dibenzo[b,g][1,5]dioxocin-5-one (i.e. vermixocin A) [Xin 2017]; 2(2.6-dihydrobenzoyl)-3-hydroxy-5-hydroxymethylbenzoic acid methyl ester [Xin 2017]; 2-O-(3,4-dihydroxybenzoyl)-2,4,6-trihydroxyphenylacetic acid [Xin 2017]; 6-epi-stemphytriol [Xin 2017]; altertoxin I [Xin 2017]; bacillosporin C [Xin 2017]; dihydroquercetin (i.e. (2R,3R)-2-(3,4-dihydroxyphenyl)-3,5,7-trihydroxy-2,3-dihydro-4H-1-benzopyran-4-one) [Xin 2017]; methyl (2R)-2-([3-[(3,3-dimethyloxiran-2-yl)methyl]-4-hydroxyphenyl]methyl)-4-hydroxy-3-(4-hydroxyphenyl)-5-oxo-2,5-dihydrofuran-2-carboxylate (i.e. butyrolactone I) [Xin 2017]; methyl (2R)-4-hydroxy-2-[[4-hydroxy-3-(3-methylbutyl)phenyl]methyl]-3-(4-hydroxyphenyl)-5-oxo-2,5-dihydrofuran-2-carboxylate (i.e. butyrolactone III) [Xin 2017]; quercetin (i.e. 2-(3,4-dihydroxyphenyl)-3,5,7-trihydroxy-2,3-dihydro-4H-1-benzopyran-4-one) [Xin 2017]; 14-chloromethyl-12H-5,11adiazadibenzo[b,h]fluoren-11-one [Gokduman 2016]; diaqua(2,2'-diamino-4,4'-bi-1,3-thiazole)oxosulfato-vanadium(IV) tetrahydrate [Gokduman 2016]; GENZ-644282 [Gokduman 2016]; gold(III) complex [Gokduman 2016]; indimitecan [Gokduman 2016]; platinum(II) complex [Gokduman 2016]
Ki in Homo sapiens: 0.000063 mM for camptothecin (with 0.63 microM camptothecin or more numerous shifted htopoI bands detected) [Soe 2006]
IC50 in Homo sapiens: 0.00234 mM for beta-octabromo-meso-tetra(4-carboxyl)phenyl porphyrin [Zhai 2008]; 0.0034 mM for beta-octaphenyl-meso-tetra(4-carboxyl)phenyl porphyrin [Zhai 2008]; 0.01175 mM for 4,4',4'',4'''-porphyrin-5,10,15,20-tetrayltetrabenzoic acid [Zhai 2008]; for a mixture of ethyl 5,12-dioxo-5,12-dihydroindolizino[2,3-g]isoquinoline-6-carboxylate and ethyl 5,12-dioxo-5,12-dihydroindolizino[3,2-g]isoquinoline-11-carboxylate the IC50 values are 0.00936 mM for GLC-82 cells, 0.01170 mM for MCF-7 cells, 0.0022 mM for NCI-H460 cells, and 0.01743 mM for HL-60 cells. For a mixture of 5,12-dioxo-5,12-dihydroindolizino[2,3-g]quinoline-6-carbonitrile and 5,12-dioxo-5,12-dihydroindolizino[3,2-g]quinoline-11-carbonitrile the IC50 values are 0.01267 mM for HL-60 cells, 0.00250 mM for GLC-82 cells, 0.00156 mM for MCF-7 cells, and 0.00016 mM for NCI-H460 cells [Cheng 2008a]; 0.00017 mM for 6-acetyl-7-fluoro-indolizino[2,3-g]quinoline-5,12-dione (for HL-60 cells) [Cheng 2008a]; 0.00019 mM for 6-acetyl-7-chloro-indolizino[2,3-g]quinoline-5,12-dione (for HL-60 cells) [Cheng 2008a]; 0.0002 mM for 11-acetyl-10-bromo-indolizino[3,2-g]quinoline-5,12-dione (for NCI-H460 cells) [Cheng 2008a]; 0.00021 mM for 6-acetyl-7-bromo-indolizino[2,3-g]quinoline-5,12-dione (for HL-60 cells) [Cheng 2008a]; 0.00022 mM for ethyl 7-methyl-5,12-dioxo-5,12-dihydroindolizino[2,3-g]quinoline 6-carboxylate (for HL-60 cells) [Cheng 2008a]; 0.00023 mM for 6-acetyl-7-chloro-indolizino[2,3-g]quinoline-5,12-dione (for NCI-H460 cells) [Cheng 2008a]; 0.00086 mM for 6-acetylindolizino[2,3-g]quinoline-5,12-dione (for HL-60 cells) [Cheng 2008a]; 0.00088 mM for ethyl 5,12-dioxo-5,12-dihydroindolizino[2,3-g]quinoline 6-carboxylate (for HL-60 cells) [Cheng 2008a]; 0.00096 mM for ethyl 5,12-dioxo-5,12-dihydroindolizino[2,3-g]quinoline 6-carboxylate (for MCF-7 cells) [Cheng 2008a]; 0.0011 mM for ethyl 10-bromo-5,12-dioxo-5,12-dihydroindolizino[3,2-g]quinoline 11-carboxylate (for GLC-82 cells) [Cheng 2008a]; 0.0012 mM for ethyl 10-fluoro-5,12-dioxo-5,12-dihydroindolizino[3,2-g]quinoline 11-carboxylate (for NCI-H460 cells) [Cheng 2008a]; 0.00137 mM for ethyl 7-fluoro-5,12-dioxo-5,12-dihydroindolizino[2,3-g]quinoline 6-carboxylate (for HL-60 cells) [Cheng 2008a]; 0.00139 mM for 11-acetyl-10-fluoro-indolizino[3,2-g]quinoline-5,12-dione (for HL-60 cells) [Cheng 2008a]; 0.0014 mM for 11-acetylindolizino[3,2-g]quinoline-5,12-dione (for NCI-H460 cells) [Cheng 2008a]; 0.0015 mM for 11-acetyl-10-chloro-indolizino[3,2-g]quinoline-5,12-dione (for NCI-H460 cells) [Cheng 2008a]

Enzyme: EC 5.6.2.1: DNA topoisomerase.

References:
[Soe 2006] Soe, K.; Hartung, S.; Grosse, F. Human topoisomerase I forms double cleavage complexes on natural DNA (2006), Biochem. Biophys. Res. Commun., 349, 178-185.
[Zhai 2008] Zhai, B.; Shuai, L.; Yang, L.; Weng, X.; Wu, L.; Wang, S.; Tian, T.; Wu, X.; Zhou, X.; Zheng, C. Octa-substituted anionic porphyrins: topoisomerase I inhibition and tumor cell apoptosis induction (2008), Bioconjug. Chem., 19, 1535-1542.
[Cheng 2008a] Cheng, Y.; An, L.K.; Wu, N.; Wang, X.D.; Bu, X.Z.; Huang, Z.S.; Gu, L.Q. Synthesis, cytotoxic activities and structure-activity relationships of topoisomerase I inhibitors: indolizinoquinoline-5,12-dione derivatives (2008), Bioorg. Med. Chem., 16, 4617-4625.
[Peterson 2011] Peterson, K.E.; Cinelli, M.A.; Morrell, A.E.; Mehta, A.; Dexheimer, T.S.; Agama, K.; Antony, S.; Pommier, Y.; Cushman, M. Alcohol-, diol-, and carbohydrate-substituted indenoisoquinolines as topoisomerase I inhibitors: investigating the relationships involving stereochemistry, hydrogen bonding, and biological activity (2011), J. Med. Chem., 54, 4937-4953.
[Arjmand 2010] Arjmand, F.; Muddassir, M. Design and synthesis of heterobimetallic topoisomerase I and II inhibitor complexes: In vitro DNA binding, interaction with 5'-GMP and 5'-TMP and cleavage studies (2010), J. Photochem. Photobiol. B, 101, 37-46.
[Ishikawa 2012] Ishikawa, T.; Krzysko, K.A.; Kowalska-Loth, B.; Skrajna, A.M.; Czubaty, A.; Girstun, A.; Cieplak, M.K.; Lesyng, B.; Staron, K. Activities of topoisomerase I in its complex with SRSF1 (2012), Biochemistry, 51, 1803-1816.
[Arno 2013] Arno, B.; Coletta, A.; Tesauro, C.; Zuccaro, L.; Fiorani, P.; Lentini, S.; Galloni, P.; Conte, V.; Floris, B.; Desideri, A. A small organic compound enhances the religation reaction of human topoisomerase I and identifies crucial elements for the religation mechanism (2013), Biosci. Rep., 33, e00025.
[Liu 2011a] Liu, W.; Zhu, L.; Guo, W.; Zhuang, C.; Zhang, Y.; Sheng, C.; Cheng, P.; Yao, J.; Wang, W.; Dong, G.; Wang, S.; Miao, Z.; Zhang, W. Synthesis and biological evaluation of novel 7-acyl homocamptothecins as Topoisomerase I inhibitors (2011), Eur. J. Med. Chem., 46, 2408-2414.
[Conda-Sheridan 2013] Conda-Sheridan, M.; Reddy, P.V.; Morrell, A.; Cobb, B.T.; Marchand, C.; Agama, K.; Chergui, A.; Renaud, A.; Stephen, A.G.; Bindu, L.K.; Pommier, Y.; Cushman, M. Synthesis and biological evaluation of indenoisoquinolines that inhibit both tyrosyl-DNA phosphodiesterase I (Tdp1) and topoisomerase I (Top1) (2013), J. Med. Chem., 56, 182-200.
[Gongora 2011] Gongora, C.; Vezzio-Vie, N.; Tuduri, S.; Denis, V.; Causse, A.; Auzanneau, C.; Collod-Beroud, G.; Coquelle, A.; Pasero, P.; Pourquier, P.; Martineau, P.; Del Rio, M. New topoisomerase I mutations are associated with resistance to camptothecin (2011), Mol. Cancer, 10, 64.
[Laco 2011] Laco, G.S. Evaluation of two models for human topoisomerase I interaction with dsDNA and camptothecin derivatives (2011), PLoS ONE, 6, e24314.
[Drwal 2011] Drwal, M.N.; Agama, K.; Wakelin, L.P.; Pommier, Y.; Griffith, R. Exploring DNA topoisomerase I ligand space in search of novel anticancer agents (2011), PLoS ONE, 6, e25150.
[Cortopassi 2014] Cortopassi, W.A.; Penna-Coutinho, J.; Aguiar, A.C.; Pimentel, A.S.; Buarque, C.D.; Costa, P.R.; Alves, B.R.; Franca, T.C.; Krettli, A.U. Theoretical and experimental studies of new modified isoflavonoids as potential inhibitors of topoisomerase I from Plasmodium falciparum (2014), PLoS ONE, 9, e91191.
[Proszek 2013] Proszek, J.; Roy, A.; Jakobsen, A.K.; Fr?hlich, R.; Knudsen, B.R.; Stougaard, M. Topoisomerase I as a biomarker: detection of activity at the single molecule level (2013), Sensors, 14, 1195-1207.
[Tian 2018] Tian, Q.T.; Ding, C.Y.; Song, S.S.; Wang, Y.Q.; Zhang, A.; Miao, Z.H. New tanshinone I derivatives S222 and S439 similarly inhibit topoisomerase I/II but reveal different p53-dependency in inducing G2/M arrest and apoptosis (2018), Biochem. Pharmacol., 154, 255-264 .
[de Oliveira Figueiredo 2014] de Oliveira Figueiredo, P.; Perdomo, R.T.; Garcez, F.R.; de Fatima Cepa Matos, M.; de Carvalho, J.E.; Garcez, W.S. Further constituents of Galianthe thalictroides (Rubiaceae) and inhibition of DNA topoisomerases I and IIalpha by its cytotoxic beta-carboline alkaloids (2014), Bioorg. Med. Chem. Lett., 24, 1358-1361 .
[Yu 2015] Yu, L.M.; Zhang, X.R.; Li, X.B.; Yang, Y.; Wei, H.Y.; He, X.X.; Gu, L.Q.; Huang, Z.S.; Pommier, Y.; An, L.K. Synthesis and biological evaluation of 6-substituted indolizinoquinolinediones as catalytic DNA topoisomerase I inhibitors (2015), Eur. J. Med. Chem., 101, 525-533 .
[Wu 2018] Wu, G.; Qi, X.; Mo, X.; Yu, G.; Wang, Q.; Zhu, T.; Gu, Q.; Liu, M.; Li, J.; Li, D. Structure-based discovery of cytotoxic dimeric tetrahydroxanthones as potential topoisomerase I inhibitors from a marine-derived fungus (2018), Eur. J. Med. Chem., 148, 268-278 .
[Kumar 2014] Kumar, A.; Bora, U. Molecular docking studies of curcumin natural derivatives with DNA topoisomerase I and II-DNA complexes (2014), Interdiscip. Sci. Comput. Life Sci., 6, 285-291 .
[Jensen 2016] Jensen, N.F.; Agama, K.; Roy, A.; Smith, D.H.; Pfister, T.D.; R?mer, M.U.; Zhang, H.L.; Doroshow, J.H.; Knudsen, B.R.; Stenvang, J.; Bruenner, N.; Pommier, Y. Characterization of DNA topoisomerase I in three SN-38 resistant human colon cancer cell lines reveals a new pair of resistance-associated mutations (2016), J. Exp. Clin. Cancer Res., 35, 56 .
[Ranjan 2017] Ranjan, N.; Story, S.; Fulcrand, G.; Leng, F.; Ahmad, M.; King, A.; Sur, S.; Wang, W.; Tse-Dinh, Y.C.; Arya, D.P. Selective inhibition of Escherichia coli RNA and DNA topoisomerase I by Hoechst 33258 derived mono- and bisbenzimidazoles (2017), J. Med. Chem., 60, 4904-4922 .
[Xin 2017] Xin, L.T.; Liu, L.; Shao, C.L.; Yu, R.L.; Chen, F.L.; Yue, S.J.; Wang, M.; Guo, Z.L.; Fan, Y.C.; Guan, H.S.; Wang, C.Y. Discovery of DNA topoisomerase I inhibitors with low-cytotoxicity based on virtual screening from natural products (2017), Mar. Drugs, 15, pii: E217 .
[Gokduman 2016] Gokduman, K. Strategies targeting DNA topoisomerase I in cancer chemotherapy camptothecins, nanocarriers for camptothecins, organic non-camptothecin compounds and metal complexes (2016), Curr. Drug Targets, 17, 1928-1939 .